Reaction: Hydroxylamine + L-Leucinamide <-> NH3 + L-Leucinoylhydroxamic acid (SABIO-RK)

Rhodococcus sp.: amidase (EC 3.5.1.4). Source: Acyl transfer activity of an amidase from Rhodococcus sp. strain R312: formation of a wide range of hydroxamic acids (PMID 9687439).
  Hydroxylamine + L-Leucinamide => L-Leucinoylhydroxamic acid + NH3; rate law Ping Pong Bi Bi; recombinant; pH 8, 22 °C; concentration(unknown compound) 0.00165 mg/ml, concentration(L-Leucinamide) 0.1 M, Km(L-Leucinamide) 0.0013 M, concentration(Hydroxylamine) 0.5 M, kcat 63 s^-1, Km(Hydroxylamine) 0.039 M